Pathway figure: FXR/SHP pathway controlling miR-34a and SIRT1 expression
Paper: Controlling SIRT1 expression by microRNAs in health and metabolic disease. Jiyoung Lee, et al. Aging (Albany NY). 2010 Aug;2(8):527-534. PMC2954045, F1

Caption: Under normal conditions, activation of FXR signaling induces the metabolic repressor SHP in liver. SHP is then recruited to the miR-34a promoter and inhibits binding of the key activator p53 to the DNA, resulting in decreased miR-34a expression. Inhibition of miR-34a results in increased hepatic SIRT1 levels. In contrast, under pathophysiological conditions such as fatty livers of obese mice, the dysregulated FXR/SHP pathway due to highly elevated FXR acetylation no longer inhibits transcription of miR-34a. The dysregulated FXR/SHP pathway, along with acetylation of p53 due to cellular stress under metabolic disease states, result in elevated miR-34a expression, which contributes to decreased SIRT1 levels.
